# The Bacterial (Planctomycetes) Nuclear Pore-like Complex (B-NPC) Family (TC 1.I.3)

Transporter Classification Database family. Class 1: Channels/Pores; subclass 1.I: Membrane-bounded Channels. 1 transport systems.

1.I.3.1.1  The bacterial (Planctomycetes) Nuclear Pore-like Complex, B-NPC (Sagulenko et al. 2017). Several proteins were found to associate with the pore-containing membranes, and some were found to possess structural domains found in eukaryote nuclear pore complexes (Sagulenko et al. 2017). Six proteins, shown to be associated with the B-NPC structure, are listed under this TC#. They show sequence similarity with members of autotransport families 1 and 2 (TC#s 1.B.12 and 1.B.40) as well as members of a bacterial pore-forming toxin family (e.g., TC# 1.C.75). However these proteins have an unusual amino acid composition with lots of As, Gs, D, and Es, possibly (partially) accounting for the good scores.
Example: B-NPC of Gemmata obscuriglobus NPC-like protein of 1707 aas NPC-like protein of 914 aas NPC-like protein of 975 aas NPC-like protein of 2559 aas NPC-like protein of 436 aas NPC-like protein of 704 aas
Substrates: molecule, macromolecule
Proteins: WP_010035418.1 - FG-GAP repeat protein - Gemmata obscuriglobus; WP_029601055.1 - hypothetical protein - Gemmata obscuriglobus - 5 TMS; WP_010044253.1 - hypothetical protein - Gemmata obscuriglobus; WP_010044366.1 - hypothetical protein - Gemmata obscuriglobus; WP_010049031.1 - Na-Ca exchanger/integrin-beta4 - Gemmata obscuriglobus; WP_081471983.1 - peptidase S8 - Gemmata obscuriglobus - 1 TMS